Curated chemical-gene interactions, Comparative Toxicogenomics Database (part 16 of 22)
Organism: Rattus norvegicus

- [Antagomirs results in decreased expression of MIR30C1 mRNA] promotes the reaction [[[the compound deficiency co-treated with the compound] results in increased lipid oxidation] which results in increased abundance of Malondialdehyde], in Myocytes, Cardiac (PMID 34217758)
- Antigen-Antibody Complex inhibits the reaction [[the compound deficiency co-treated with Glucose deficiency] results in increased lipid oxidation], in Myocytes, Cardiac, Cell Line (PMID 29702141)
- Antigen-Antibody Complex inhibits the reaction [[the compound deficiency co-treated with Glucose deficiency] results in increased lipid oxidation], in Heart Ventricles, Myocardium (PMID 29702141)
- Antigen-Antibody Complex inhibits the reaction [[[the compound deficiency co-treated with Glucose deficiency] results in increased lipid oxidation] which results in increased abundance of Malondialdehyde], in Myocytes, Cardiac, Cell Line (PMID 29702141)
- Antigen-Antibody Complex inhibits the reaction [[[the compound deficiency co-treated with Glucose deficiency] results in increased lipid oxidation] which results in increased abundance of Malondialdehyde], in Heart Ventricles, Myocardium (PMID 29702141)
- bisphenol A diglycidyl ether inhibits the reaction [estradiol 3-benzoate inhibits the reaction [[the compound deficiency co-treated with Blood Glucose deficiency] results in increased lipid oxidation]], in Kidney (PMID 27363640)
- bisphenol A diglycidyl ether inhibits the reaction [estradiol 3-benzoate inhibits the reaction [[[the compound deficiency co-treated with Blood Glucose deficiency] results in increased lipid oxidation] which results in increased abundance of Thiobarbituric Acid Reactive Substances]], in Kidney (PMID 27363640)
- [Blood Glucose deficiency co-treated with the compound deficiency] results in increased lipid oxidation, in Kidney (PMID 25322861)
- [Blood Glucose deficiency co-treated with the compound deficiency] results in increased lipid oxidation, in Ileum (PMID 29427784)
- [[Blood Glucose deficiency co-treated with the compound deficiency] results in increased lipid oxidation] which results in increased abundance of Lipid Peroxides, in Ileum (PMID 29427784)
- [[Blood Glucose deficiency co-treated with the compound deficiency] results in increased lipid oxidation] which results in increased abundance of Malondialdehyde, in Kidney (PMID 25322861)
- breviscapine inhibits the reaction [[the compound deficiency co-treated with Blood Glucose deficiency] results in increased lipid oxidation], in Liver (PMID 27363631)
- breviscapine inhibits the reaction [[[the compound deficiency co-treated with Blood Glucose deficiency] results in increased lipid oxidation] which results in increased abundance of Malondialdehyde], in Liver (PMID 27363631)
- cardamonin inhibits the reaction [[the compound deficiency co-treated with Blood Glucose deficiency] results in increased lipid oxidation], in Liver (PMID 28966130)
- cardamonin inhibits the reaction [[[the compound deficiency co-treated with Blood Glucose deficiency] results in increased lipid oxidation] which results in increased abundance of Malondialdehyde], in Liver (PMID 28966130)
- coenzyme Q10 inhibits the reaction [the compound results in increased lipid oxidation], in Liver (PMID 35212449)
- coenzyme Q10 inhibits the reaction [[the compound results in increased lipid oxidation] which results in increased abundance of Malondialdehyde], in Liver (PMID 35212449)
- diallyl trisulfide inhibits the reaction [[the compound deficiency co-treated with Glucose deficiency] results in increased lipid oxidation], in Neural Stem Cells, Cell Line, Tumor (PMID 25896937)
- diallyl trisulfide inhibits the reaction [[[the compound deficiency co-treated with Glucose deficiency] results in increased lipid oxidation] which results in increased abundance of Malondialdehyde], in Neural Stem Cells, Cell Line, Tumor (PMID 25896937)
- diosmetin inhibits the reaction [[the compound deficiency co-treated with Blood Glucose deficiency] results in increased lipid oxidation], in Brain (PMID 35191607)
- diosmetin inhibits the reaction [[[the compound deficiency co-treated with Blood Glucose deficiency] results in increased lipid oxidation] which results in increased abundance of Malondialdehyde], in Brain (PMID 35191607)
- diosmetin inhibits the reaction [[the compound deficiency co-treated with Glucose deficiency] results in increased lipid oxidation], in PC12 Cells (PMID 35191607)
- diosmetin inhibits the reaction [[[the compound deficiency co-treated with Glucose deficiency] results in increased lipid oxidation] which results in increased abundance of Malondialdehyde], in PC12 Cells (PMID 35191607)
- estradiol 3-benzoate inhibits the reaction [[the compound deficiency co-treated with Blood Glucose deficiency] results in increased lipid oxidation], in Kidney (PMID 27363640)
- estradiol 3-benzoate inhibits the reaction [[[the compound deficiency co-treated with Blood Glucose deficiency] results in increased lipid oxidation] which results in increased abundance of Thiobarbituric Acid Reactive Substances], in Kidney (PMID 27363640)
- Ethanol promotes the reaction [[[the compound deficiency co-treated with Blood Glucose deficiency] co-treated with [the compound co-treated with Blood Glucose]] results in increased lipid oxidation], in Liver (PMID 26747958)
- Ethanol promotes the reaction [[[[the compound deficiency co-treated with Blood Glucose deficiency] co-treated with [the compound co-treated with Blood Glucose]] results in increased lipid oxidation] which results in increased abundance of Malondialdehyde], in Liver (PMID 26747958)
- FTH1 protein inhibits the reaction [the compound promotes the reaction [[the compound deficiency co-treated with Glucose deficiency] results in increased lipid oxidation]], in Cerebral Cortex, Neurons, Cells, Cultured (PMID 16135072)
- FTH1 protein inhibits the reaction [the compound promotes the reaction [[[the compound deficiency co-treated with Glucose deficiency] results in increased lipid oxidation] which results in increased abundance of Malondialdehyde]], in Cerebral Cortex, Neurons, Cells, Cultured (PMID 16135072)
- Hemin inhibits the reaction [[[[the compound deficiency co-treated with Blood Glucose deficiency] co-treated with [the compound co-treated with Blood Glucose]] co-treated with Ethanol] results in increased lipid oxidation], in Liver (PMID 26747958)
- Hemin inhibits the reaction [[[[[the compound deficiency co-treated with Blood Glucose deficiency] co-treated with [the compound co-treated with Blood Glucose]] co-treated with Ethanol] results in increased lipid oxidation] which results in increased abundance of Malondialdehyde], in Liver (PMID 26747958)
- Hemin inhibits the reaction [[[the compound deficiency co-treated with Blood Glucose deficiency] co-treated with [the compound co-treated with Blood Glucose]] results in increased lipid oxidation], in Liver (PMID 26747958)
- Hemin inhibits the reaction [[[[the compound deficiency co-treated with Blood Glucose deficiency] co-treated with [the compound co-treated with Blood Glucose]] results in increased lipid oxidation] which results in increased abundance of Malondialdehyde], in Liver (PMID 26747958)
- HMOX1 protein promotes the reaction [diallyl trisulfide inhibits the reaction [[the compound deficiency co-treated with Glucose deficiency] results in increased lipid oxidation]], in Neural Stem Cells, Cell Line, Tumor (PMID 25896937)
- HMOX1 protein promotes the reaction [diallyl trisulfide inhibits the reaction [[[the compound deficiency co-treated with Glucose deficiency] results in increased lipid oxidation] which results in increased abundance of Malondialdehyde]], in Neural Stem Cells, Cell Line, Tumor (PMID 25896937)
- KEAP1 protein inhibits the reaction [diosmetin inhibits the reaction [[the compound deficiency co-treated with Glucose deficiency] results in increased lipid oxidation]], in PC12 Cells (PMID 35191607)
- KEAP1 protein inhibits the reaction [diosmetin inhibits the reaction [[[the compound deficiency co-treated with Glucose deficiency] results in increased lipid oxidation] which results in increased abundance of Malondialdehyde]], in PC12 Cells (PMID 35191607)
- MIR135A2 mRNA inhibits the reaction [[the compound deficiency co-treated with Glucose deficiency] results in increased lipid oxidation], in Cerebral Cortex, Neurons, Cells, Cultured (PMID 29719095)
- MIR135A2 mRNA inhibits the reaction [[[the compound deficiency co-treated with Glucose deficiency] results in increased lipid oxidation] which results in increased abundance of Malondialdehyde], in Cerebral Cortex, Neurons, Cells, Cultured (PMID 29719095)
- MIR30C1 mRNA inhibits the reaction [[[the compound deficiency co-treated with Blood Glucose deficiency] co-treated with [the compound co-treated with Blood Glucose]] results in increased lipid oxidation], in Myocardium (PMID 34217758)
- MIR30C1 mRNA inhibits the reaction [[[[the compound deficiency co-treated with Blood Glucose deficiency] co-treated with [the compound co-treated with Blood Glucose]] results in increased lipid oxidation] which results in increased abundance of Malondialdehyde], in Myocardium (PMID 34217758)
- NFE2L2 protein promotes the reaction [diallyl trisulfide inhibits the reaction [[the compound deficiency co-treated with Glucose deficiency] results in increased lipid oxidation]], in Neural Stem Cells, Cell Line, Tumor (PMID 25896937)
- NFE2L2 protein promotes the reaction [diallyl trisulfide inhibits the reaction [[[the compound deficiency co-treated with Glucose deficiency] results in increased lipid oxidation] which results in increased abundance of Malondialdehyde]], in Neural Stem Cells, Cell Line, Tumor (PMID 25896937)
- NFE2L2 protein promotes the reaction [diosmetin inhibits the reaction [[the compound deficiency co-treated with Glucose deficiency] results in increased lipid oxidation]], in PC12 Cells (PMID 35191607)
- NFE2L2 protein promotes the reaction [diosmetin inhibits the reaction [[[the compound deficiency co-treated with Glucose deficiency] results in increased lipid oxidation] which results in increased abundance of Malondialdehyde]], in PC12 Cells (PMID 35191607)
- notoginsenoside R1 inhibits the reaction [[the compound co-treated with [the compound deficiency co-treated with Glucose deficiency]] results in increased lipid oxidation], in Cerebral Cortex, Neurons (PMID 24720662)
- notoginsenoside R1 inhibits the reaction [[[the compound co-treated with [the compound deficiency co-treated with Glucose deficiency]] results in increased lipid oxidation] which results in increased abundance of Malondialdehyde], in Cerebral Cortex, Neurons (PMID 24720662)
- N-(oxo-5,6-dihydrophenanthridin-2-yl)-N,N-dimethylacetamide hydrochloride inhibits the reaction [the compound deficiency results in increased lipid oxidation], in Myoblasts, Cardiac, Cell Line (PMID 17131054)
- N-(oxo-5,6-dihydrophenanthridin-2-yl)-N,N-dimethylacetamide hydrochloride inhibits the reaction [[the compound deficiency results in increased lipid oxidation] which results in increased abundance of 4-hydroxy-2-nonenal], in Myoblasts, Cardiac, Cell Line (PMID 17131054)
- N-(oxo-5,6-dihydrophenanthridin-2-yl)-N,N-dimethylacetamide hydrochloride inhibits the reaction [[the compound deficiency results in increased lipid oxidation] which results in increased abundance of Malondialdehyde], in Myoblasts, Cardiac, Cell Line (PMID 17131054)
- NUCB2 protein inhibits the reaction [[the compound results in increased lipid oxidation] which results in increased abundance of Malondialdehyde], in Lung (PMID 38511245)
- NUCB2 protein inhibits the reaction [[the compound results in increased lipid oxidation] which results in increased abundance of Malondialdehyde], in Pulmonary Alveoli, Epithelial Cells, Cells, Cultured (PMID 38511245)
- [the compound co-treated with [the compound deficiency co-treated with Glucose deficiency]] results in increased lipid oxidation, in Cerebral Cortex, Neurons (PMID 24720662)
- [[the compound co-treated with [the compound deficiency co-treated with Glucose deficiency]] results in increased lipid oxidation] which results in increased abundance of Malondialdehyde, in Cerebral Cortex, Neurons (PMID 24720662)
- [[[[the compound deficiency co-treated with Blood Glucose deficiency] co-treated with [the compound co-treated with Blood Glucose]] co-treated with Ethanol] co-treated with Hemin] results in increased lipid oxidation, in Liver (PMID 26747958)
- [[[[[the compound deficiency co-treated with Blood Glucose deficiency] co-treated with [the compound co-treated with Blood Glucose]] co-treated with Ethanol] co-treated with Hemin] results in increased lipid oxidation] which results in increased abundance of Malondialdehyde, in Liver (PMID 26747958)
- [[[[the compound deficiency co-treated with Blood Glucose deficiency] co-treated with [the compound co-treated with Blood Glucose]] co-treated with Ethanol] co-treated with zinc protoporphyrin] results in increased lipid oxidation, in Liver (PMID 26747958)
- [[[[[the compound deficiency co-treated with Blood Glucose deficiency] co-treated with [the compound co-treated with Blood Glucose]] co-treated with Ethanol] co-treated with zinc protoporphyrin] results in increased lipid oxidation] which results in increased abundance of Malondialdehyde, in Liver (PMID 26747958)
- [[[the compound deficiency co-treated with Blood Glucose deficiency] co-treated with [the compound co-treated with Blood Glucose]] co-treated with Ethanol] results in increased lipid oxidation, in Liver (PMID 26747958)
- [[[[the compound deficiency co-treated with Blood Glucose deficiency] co-treated with [the compound co-treated with Blood Glucose]] co-treated with Ethanol] results in increased lipid oxidation] which results in increased abundance of Malondialdehyde, in Liver (PMID 26747958)
- [[[the compound deficiency co-treated with Blood Glucose deficiency] co-treated with [the compound co-treated with Blood Glucose]] co-treated with Hemin] results in increased lipid oxidation, in Liver (PMID 26747958)
- [[[[the compound deficiency co-treated with Blood Glucose deficiency] co-treated with [the compound co-treated with Blood Glucose]] co-treated with Hemin] results in increased lipid oxidation] which results in increased abundance of Malondialdehyde, in Liver (PMID 26747958)
- [[the compound deficiency co-treated with Blood Glucose deficiency] co-treated with [the compound co-treated with Blood Glucose]] results in increased lipid oxidation, in Liver (PMID 26747958)
- [[the compound deficiency co-treated with Blood Glucose deficiency] co-treated with [the compound co-treated with Blood Glucose]] results in increased lipid oxidation, in Myocardium (PMID 34217758)
- [[[the compound deficiency co-treated with Blood Glucose deficiency] co-treated with [the compound co-treated with Blood Glucose]] results in increased lipid oxidation] which results in increased abundance of Malondialdehyde, in Liver (PMID 26747958)
- [[[the compound deficiency co-treated with Blood Glucose deficiency] co-treated with [the compound co-treated with Blood Glucose]] results in increased lipid oxidation] which results in increased abundance of Malondialdehyde, in Myocardium (PMID 34217758)
- [the compound deficiency co-treated with Blood Glucose deficiency] results in increased lipid oxidation, in Kidney (PMID 27363640)
- [the compound deficiency co-treated with Blood Glucose deficiency] results in increased lipid oxidation, in Liver (PMID 27363631, 28966130)
- [the compound deficiency co-treated with Blood Glucose deficiency] results in increased lipid oxidation, in Myocytes, Cardiac (PMID 30611788)
- [the compound deficiency co-treated with Blood Glucose deficiency] results in increased lipid oxidation, in Hippocampus (PMID 34174262)
- [the compound deficiency co-treated with Blood Glucose deficiency] results in increased lipid oxidation, in Brain (PMID 35191607)
- [[the compound deficiency co-treated with Blood Glucose deficiency] results in increased lipid oxidation] which results in increased abundance of Malondialdehyde, in Liver (PMID 27363631, 28966130)
- [[the compound deficiency co-treated with Blood Glucose deficiency] results in increased lipid oxidation] which results in increased abundance of Malondialdehyde, in Myocytes, Cardiac (PMID 30611788)
- [[the compound deficiency co-treated with Blood Glucose deficiency] results in increased lipid oxidation] which results in increased abundance of Malondialdehyde, in Hippocampus (PMID 34174262)
- [[the compound deficiency co-treated with Blood Glucose deficiency] results in increased lipid oxidation] which results in increased abundance of Malondialdehyde, in Brain (PMID 35191607)
- [[the compound deficiency co-treated with Blood Glucose deficiency] results in increased lipid oxidation] which results in increased abundance of Thiobarbituric Acid Reactive Substances, in Kidney (PMID 27363640)
- [the compound deficiency co-treated with Glucose deficiency] results in increased lipid oxidation, in Neural Stem Cells, Cell Line, Tumor (PMID 25896937)
- [the compound deficiency co-treated with Glucose deficiency] results in increased lipid oxidation, in Penis (PMID 23758074)
- [the compound deficiency co-treated with Glucose deficiency] results in increased lipid oxidation, in Myocytes, Cardiac, Cell Line (PMID 29702141)
- [the compound deficiency co-treated with Glucose deficiency] results in increased lipid oxidation, in Heart Ventricles, Myocardium (PMID 29702141)
- [the compound deficiency co-treated with Glucose deficiency] results in increased lipid oxidation, in Cerebral Cortex, Neurons, Cells, Cultured (PMID 16135072, 29719095)
- [the compound deficiency co-treated with Glucose deficiency] results in increased lipid oxidation, in PC12 Cells (PMID 35191607)
- [[the compound deficiency co-treated with Glucose deficiency] results in increased lipid oxidation] which results in increased abundance of Malondialdehyde, in Neural Stem Cells, Cell Line, Tumor (PMID 25896937)
- [[the compound deficiency co-treated with Glucose deficiency] results in increased lipid oxidation] which results in increased abundance of Malondialdehyde, in Penis (PMID 23758074)
- [[the compound deficiency co-treated with Glucose deficiency] results in increased lipid oxidation] which results in increased abundance of Malondialdehyde, in Myocytes, Cardiac, Cell Line (PMID 29702141)
- [[the compound deficiency co-treated with Glucose deficiency] results in increased lipid oxidation] which results in increased abundance of Malondialdehyde, in Heart Ventricles, Myocardium (PMID 29702141)
- [[the compound deficiency co-treated with Glucose deficiency] results in increased lipid oxidation] which results in increased abundance of Malondialdehyde, in Cerebral Cortex, Neurons, Cells, Cultured (PMID 16135072, 29719095)
- [[the compound deficiency co-treated with Glucose deficiency] results in increased lipid oxidation] which results in increased abundance of Malondialdehyde, in PC12 Cells (PMID 35191607)
- [the compound deficiency co-treated with the compound] results in increased lipid oxidation, in Myocytes, Cardiac (PMID 34217758)
- [[the compound deficiency co-treated with the compound] results in increased lipid oxidation] which results in increased abundance of Malondialdehyde, in Myocytes, Cardiac (PMID 34217758)
- the compound deficiency results in decreased lipid oxidation, in Myocytes, Cardiac, Cells, Cultured (PMID 25937560)
- the compound deficiency results in increased lipid oxidation, in Myoblasts, Cardiac, Cell Line (PMID 17131054)
- [the compound deficiency results in increased lipid oxidation] which results in increased abundance of 4-hydroxy-2-nonenal, in Myoblasts, Cardiac, Cell Line (PMID 17131054)
- [the compound deficiency results in increased lipid oxidation] which results in increased abundance of Malondialdehyde, in Myoblasts, Cardiac, Cell Line (PMID 17131054)
- the compound promotes the reaction [[the compound deficiency co-treated with Glucose deficiency] results in increased lipid oxidation], in Cerebral Cortex, Neurons, Cells, Cultured (PMID 16135072)
- the compound promotes the reaction [[[the compound deficiency co-treated with Glucose deficiency] results in increased lipid oxidation] which results in increased abundance of Malondialdehyde], in Cerebral Cortex, Neurons, Cells, Cultured (PMID 16135072)
- the compound results in increased lipid oxidation, in Heart (PMID 35212449)
- the compound results in increased lipid oxidation, in Liver (PMID 35212449)
- the compound results in increased lipid oxidation, in Kidney (PMID 35212449)
- the compound results in increased lipid oxidation, in Brain (PMID 35212449)
- the compound results in increased lipid oxidation, in Lung (PMID 38511245)
- the compound results in increased lipid oxidation, in Pulmonary Alveoli, Epithelial Cells, Cells, Cultured (PMID 38511245)
- [the compound results in increased lipid oxidation] which results in increased abundance of Malondialdehyde, in Heart (PMID 35212449)
- [the compound results in increased lipid oxidation] which results in increased abundance of Malondialdehyde, in Liver (PMID 35212449)
- [the compound results in increased lipid oxidation] which results in increased abundance of Malondialdehyde, in Kidney (PMID 35212449)
- [the compound results in increased lipid oxidation] which results in increased abundance of Malondialdehyde, in Brain (PMID 35212449)
- [the compound results in increased lipid oxidation] which results in increased abundance of Malondialdehyde, in Lung (PMID 38511245)
- [the compound results in increased lipid oxidation] which results in increased abundance of Malondialdehyde, in Pulmonary Alveoli, Epithelial Cells, Cells, Cultured (PMID 38511245)
- PIK3R1 protein promotes the reaction [diallyl trisulfide inhibits the reaction [[the compound deficiency co-treated with Glucose deficiency] results in increased lipid oxidation]], in Neural Stem Cells, Cell Line, Tumor (PMID 25896937)
- PIK3R1 protein promotes the reaction [diallyl trisulfide inhibits the reaction [[[the compound deficiency co-treated with Glucose deficiency] results in increased lipid oxidation] which results in increased abundance of Malondialdehyde]], in Neural Stem Cells, Cell Line, Tumor (PMID 25896937)
- Prasugrel Hydrochloride inhibits the reaction [[the compound deficiency co-treated with Blood Glucose deficiency] results in increased lipid oxidation], in Hippocampus (PMID 34174262)
- Prasugrel Hydrochloride inhibits the reaction [[[the compound deficiency co-treated with Blood Glucose deficiency] results in increased lipid oxidation] which results in increased abundance of Malondialdehyde], in Hippocampus (PMID 34174262)
- Quercetin inhibits the reaction [[the compound deficiency co-treated with Glucose deficiency] results in increased lipid oxidation], in Penis (PMID 23758074)
- Quercetin inhibits the reaction [[[the compound deficiency co-treated with Glucose deficiency] results in increased lipid oxidation] which results in increased abundance of Malondialdehyde], in Penis (PMID 23758074)
- Streptozocin promotes the reaction [[the compound deficiency co-treated with Blood Glucose deficiency] results in increased lipid oxidation], in Myocytes, Cardiac (PMID 30611788)
- Streptozocin promotes the reaction [[[the compound deficiency co-treated with Blood Glucose deficiency] results in increased lipid oxidation] which results in increased abundance of Malondialdehyde], in Myocytes, Cardiac (PMID 30611788)
- Trimetazidine promotes the reaction [the compound deficiency results in decreased lipid oxidation], in Myocytes, Cardiac, Cells, Cultured (PMID 25937560)
- zinc protoporphyrin promotes the reaction [[[[the compound deficiency co-treated with Blood Glucose deficiency] co-treated with [the compound co-treated with Blood Glucose]] co-treated with Ethanol] results in increased lipid oxidation], in Liver (PMID 26747958)
- zinc protoporphyrin promotes the reaction [[[[[the compound deficiency co-treated with Blood Glucose deficiency] co-treated with [the compound co-treated with Blood Glucose]] co-treated with Ethanol] results in increased lipid oxidation] which results in increased abundance of Malondialdehyde], in Liver (PMID 26747958)
- [Diethylhexyl Phthalate co-treated with the compound] results in decreased lung development, in Pulmonary Alveoli (PMID 28576411)
- the compound results in decreased lung development, in Pulmonary Alveoli (PMID 28576411)
- N-(oxo-5,6-dihydrophenanthridin-2-yl)-N,N-dimethylacetamide hydrochloride promotes the reaction [[the compound deficiency co-treated with Glucose deficiency] results in decreased maintenance of blood-brain barrier], in Blood-Brain Barrier (PMID 23876515)
- [the compound deficiency co-treated with Glucose deficiency] results in decreased maintenance of blood-brain barrier, in Blood-Brain Barrier (PMID 23876515)
- [Halothane co-treated with the compound deficiency] results in increased membrane lipid catabolic process, in Microsomes (PMID 2981490)
- [Halothane co-treated with the compound deficiency] results in increased membrane lipid catabolic process, in Liver, Microsomes (PMID 6704118)
- the compound deficiency affects membrane lipid catabolic process, in Liver (PMID 2145604)
- the compound deficiency promotes the reaction [Halothane results in increased membrane lipid catabolic process], in Liver (PMID 8638846)
- the compound deficiency promotes the reaction [Halothane results in increased membrane lipid catabolic process], in Plasma (PMID 8638846)
- the compound deficiency results in increased membrane lipid catabolic process, in Brain (PMID 2145604)
- the compound results in increased membrane lipid catabolic process, in Brain (PMID 19729061)
- the compound deficiency results in increased mitochondrial depolarization, in Myocytes, Cardiac, Cell Line, Mitochondrial Membranes (PMID 31629700)
- saxagliptin inhibits the reaction [the compound deficiency results in increased mitochondrial depolarization], in Myocytes, Cardiac, Cell Line, Mitochondrial Membranes (PMID 31629700)
- [the compound deficiency co-treated with Glucose deficiency] results in decreased mitochondrial DNA replication, in Heart, Myoblasts, Cell Line, Mitochondria (PMID 36806343)
- qishen yiqi inhibits the reaction [[the compound deficiency co-treated with Glucose deficiency] results in decreased mitochondrial DNA replication], in Heart, Myoblasts, Cell Line, Mitochondria (PMID 36806343)
- [the compound deficiency co-treated with the compound] results in decreased mitochondrial electron transport, cytochrome c to oxygen, in Myocardium, Mitochondria (PMID 34358556)
- sappanone A inhibits the reaction [[the compound deficiency co-treated with the compound] results in decreased mitochondrial electron transport, cytochrome c to oxygen], in Myocardium, Mitochondria (PMID 34358556)
- [the compound deficiency co-treated with the compound] results in decreased mitochondrial electron transport, NADH to ubiquinone, in Myocardium, Mitochondria (PMID 34358556)
- sappanone A inhibits the reaction [[the compound deficiency co-treated with the compound] results in decreased mitochondrial electron transport, NADH to ubiquinone], in Myocardium, Mitochondria (PMID 34358556)
- [the compound deficiency co-treated with the compound] results in decreased mitochondrial electron transport, succinate to ubiquinone, in Myocardium, Mitochondria (PMID 34358556)
- sappanone A inhibits the reaction [[the compound deficiency co-treated with the compound] results in decreased mitochondrial electron transport, succinate to ubiquinone], in Myocardium, Mitochondria (PMID 34358556)
- [the compound deficiency co-treated with the compound] results in decreased mitochondrial electron transport, ubiquinol to cytochrome c, in Myocardium, Mitochondria (PMID 34358556)
- sappanone A inhibits the reaction [[the compound deficiency co-treated with the compound] results in decreased mitochondrial electron transport, ubiquinol to cytochrome c], in Myocardium, Mitochondria (PMID 34358556)
- [Blood Glucose deficiency co-treated with the compound deficiency] results in decreased mitochondrial genome maintenance, in Sensorimotor Cortex (PMID 27693381)
- [Blood Glucose deficiency co-treated with the compound deficiency] results in decreased mitochondrial genome maintenance, in Corpus Striatum (PMID 27693381)
- ginsenoside Rg1 inhibits the reaction [the compound deficiency results in increased mitochondrion disassembly], in Myocytes, Cardiac, Cell Line (PMID 26593335)
- the compound deficiency results in increased mitochondrion disassembly, in Myocytes, Cardiac, Cell Line (PMID 26593335)
- dorsomorphin inhibits the reaction [[Nitrites co-treated with the compound deficiency] results in increased mitochondrion organization], in Aorta, Myocytes, Smooth Muscle, Cells, Cultured (PMID 22892143)
- ginsenoside Rg1 inhibits the reaction [the compound deficiency results in decreased mitochondrion organization], in Myocytes, Cardiac, Cell Line (PMID 26593335)
- [Nitrites co-treated with the compound deficiency] results in increased mitochondrion organization, in Aorta, Myocytes, Smooth Muscle, Cells, Cultured (PMID 22892143)
- the compound deficiency results in decreased mitochondrion organization, in Myocytes, Cardiac, Cell Line (PMID 26593335)

Compound: Oxygen (MeSH D010100)
